Sulfur metabolism in an organism that the file does not name
Subsystem of OptFlux repository model Nmb_iTM560, a genome-scale metabolic model of an organism that the file does not name. It holds 2 reactions and 4 genes.
The model file names no subsystems; reactions are grouped by the subsystem or pathway that their identifiers have in BiGG, VMH, KEGG or MetaCyc, so a group may be only a fragment of its pathway.

1. TSULST
   O-Acetyl-L-serine + Thiosulfate + Reduced thioredoxin + H+ <=> L-Cysteine + Sulfite + Oxidized thioredoxin + Acetate  (cytosol)
   Genes: NMB0763

2. SULRi
   5 H+ + 3 NADPH + Sulfite + 1e-07 Siroheme C42H36FeN4O16 + 1e-07 FAD + 1e-07 FMN C17H19N4O9P => 3 H2O + Hydrogen sulfide + 3 NADP+  (cytosol)
   Genes: (NMB1151 or NMB1189) and NMB1190